# Sideroflexin
Organism: Homo sapiens
Source: UniProt family, family

Members (5):
1. SFXN1, SFXN2, SFXN3, SFXN4, SFXN5